A human disease entry

[Genes]
- EDNRA (endothelin receptor type A)

[Pathways]
- Calcium signaling pathway (hsa04020)
- Neuroactive ligand-receptor interaction (hsa04080)
- cAMP signaling pathway (hsa04024)

[Networks]
- Hormone/cytokine signaling (nt06325)

Name of this disease: Mandibulofacial dysostosis with alopecia
KEGG disease H02126
Category: Congenital malformation

Mandibulofacial dysostosis with alopecia (MFDA) is a syndrome caused by de novo missense substitutions in EDNRA gene. The mandibulofacial dysostoses (MFDs) are characterized by malar and mandibular hypoplasia, typically associated with abnormalities of the ears and eyelids. All MFDA-affected individuals present with alopecia.

[Classification]
- Human diseases in ICD-11 classification > 20 Developmental anomalies > Multiple developmental anomalies or syndromes > LD2F  Syndromes with multiple structural anomalies, without predominant body system involvement
- Pathway-based classification of diseases > Endocrine system > nt06325  Hormone/cytokine signaling

[Cross-references]
- ICD-11: LD2F.16
- OMIM: 616367

[References]
- Cushman LJ et al. Johnson-McMillin syndrome: report of a new case with novel features. Birth Defects Res A Clin Mol Teratol 73:638-41 (2005) doi:10.1002/bdra.20178
- Gordon CT et al. Mutations in the endothelin receptor type A cause mandibulofacial dysostosis with alopecia. Am J Hum Genet 96:519-31 (2015) PMID:25772936 [EDNRA]
